Candidate Homo sapiens genes, from OCR of the figure and alias matching: SMAD3, CFD, CFP, ARG1, TINAGL1, NFKB1, CD40, ARHGEF7, ASCC1, H3P40

Caption: The working model of the preventive and therapeutic effects of PFD on RILF. PFD has a significant inhibitory effect on pulmonary fibrosis and fibrosis in other organs and is a broad‐spectrum antifibrosis drug. In our study, we show that PFD protects against RILF by reducing the recruitment of M2 macrophages and inhibiting activation of the TGF‐β1/Smad3 signalling pathway. PFD is also involved in the crosstalk between macrophages and AECs: 1. PFD reduces the migration of macrophages by inhibiting the secretion of chemokines by MLE‐12 cells induced by ionizing radiation. 2. PFD inhibits activation of the TGF‐β1/Smad3 signalling pathway in MLE‐12 cells by inhibiting the secretion of TGF‐β1 by M2 macrophages. Here, we provide a new theoretical basis for the use of PFD in the treatment of RILF. Parts of the figure were drawn using images from Servier Medical Art (https://smart.servier.com/).
Paper: Pirfenidone modulates macrophage polarization and ameliorates radiation‐induced lung fibrosis by inhibiting the TGF‐β1/Smad3 pathway. Hangjie Ying, et al. J Cell Mol Med. 2021 Sep;25(18):8662-8675. PMC8435416, F7
Pathway figure: Pirfenidone modulates macrophage polarization and ameliorates radiation‐induced lung fibrosis by inhibiting the TGF‐B1/Smad3 pathway
